Reaction: NADH (MNXM10) + 5-amino-6-(5-phospho-D-ribosylamino)uracil (MNXM1368394) + H(+) (MNXM1) = 5-amino-6-(5-phospho-D-ribitylamino)uracil (MNXM1365374) + NAD(+) (MNXM8)
Mass and charge balanced.

The same reaction in each source database:
- SABIO-RK: NADH + H+ + 5-Amino-6-(5'-phosphoribosylamino)uracil = NAD+ + 5-Amino-6-(5'-phosphoribitylamino)uracil

Names: 5-amino-6-(5-phosphoribosylamino)uracil reductase
EC numbers: 1.1.1.193 (5-amino-6-(5-phosphoribosylamino)uracil reductase)
Source identifiers: SABIO-RK 15932
MetaNetX MNXR195292
